BmrR - Bacillales
Bacillales, RegPrecise 3

Biological process: Multidrug resistance
Regulator family: MerR
Regulator type: Transcription factor
Regulation mode: activator
Genomes: Bacillus subtilis subsp. subtilis str. 168 (2 genes); Bacillus licheniformis DSM 13 (1 genes)
Most common sites: GACTCTCCCCTAGGAGGAGGTCT, GACCCTATAGTTGCTATAGGGTT

Regulated gene orthologs, most conserved first:
- bmr (Multidrug transporter (MFS family)): 1 of 2 genomes (BSU24010)
- bmrR (Transcriptional regulator of multidrug transporter, MerR family): 1 of 2 genomes (BSU24020)
- BLi02783 (Flavoredoxin): 1 of 2 genomes (BLi02783)
